Reaction catalysed:
- norspermidine + S-adenosyl 3-(methylsulfanyl)propylamine = norspermine + S-methyl-5'-thioadenosine + H(+)
Rhea reactions: norspermidine + S-adenosyl 3-(methylsulfanyl)propylamine = norspermine + S-methyl-5'-thioadenosine + H(+) (RHEA:42864)
Pathways recorded on its proteins:
- Amine and polyamine biosynthesis; spermidine biosynthesis; spermidine from putrescine (1)

Swiss-Prot proteins (4 in 4 organisms):
- Hyperthermus butylicus (strain DSM 5456 / JCM 9403 / PLM1-5): speE1 (A2BIX4)
- Pyrobaculum aerophilum (strain ATCC 51768 / DSM 7523 / JCM 9630 / CIP 104966 / NBRC 100827 / IM2): speE (Q8ZXM4)
- Saccharolobus solfataricus (strain ATCC 35092 / DSM 1617 / JCM 11322 / P2) (Sulfolobus solfataricus): speE (Q9UXE4)
- Thermus thermophilus (strain ATCC 27634 / DSM 579 / HB8): speE (Q5SK28)

This is EC 2.5.1.126, norspermine synthase.
Other names: long-chain polyamine synthase
Class: Transferases (EC 2.-.-.-) > Transferring alkyl or aryl groups, other than methyl groups (EC 2.5.-.-) > Transferring alkyl or aryl groups, other than methyl groups (EC 2.5.1.-)
Comments:
- The enzyme, characterized from the thermophilic archaeon Pyrobaculum aerophilum, can also synthesize norspermidine from propane-1,3-diamine and thermospermine from spermidine (with lower activity).
- The long-chain polyamines stabilize double-stranded DNA at high temperatures.
- In contrast to EC 2.5.1.127, this enzyme does not accept norspermine as a substrate.
